MNXR155881: C60pPHA demand

Reaction: C60 Medium chaing length phenyl Polyhydroxyalkanoate (MNXM1092051) [side 1] = C60 Medium chaing length phenyl Polyhydroxyalkanoate (MNXM1092051) [side 2]
Mass and charge balanced. Transport between compartments.
Compounds:
- C60 Medium chaing length phenyl Polyhydroxyalkanoate (MNXM1092051; biggM:C60pPHA)

The same reaction in each source database:
- BiGG DM_C60pPHA_c (C60pPHA demand): C60 Medium chaing length phenyl Polyhydroxyalkanoate [model boundary] = C60 Medium chaing length phenyl Polyhydroxyalkanoate [cytosol]
